TCN2
Organism: Homo sapiens
Identifier: P20062
Protein name: Transcobalamin-2

Regulation collected from pathway and interaction resources:
1. SP1 (Transcription factor Sp1) induces transcription of TCN2 [DoRothEA-A, ExTRI, GEREDB, HTRI, HTRIdb, RegNetwork, TRED, TRRUST, DoRothEA confidence A; PMID 9632663, 9774437]
2. SP3 (Transcription factor Sp3) induces transcription of TCN2 [DoRothEA-A, ExTRI, GEREDB, HTRI, HTRIdb, TRRUST, DoRothEA confidence A; PMID 9632663, 9774437]
3. USF1 (Upstream stimulatory factor 1) induces transcription of TCN2 [DoRothEA-A, ENCODE-proximal, HOCOMOCO, HTRI, HTRIdb, RegNetwork, TRED, TRRUST, DoRothEA confidence A; PMID 9774437]
4. USF2 (Upstream stimulatory factor 2) induces transcription of TCN2 [DoRothEA-A, HTRI, HTRIdb, RegNetwork, TRED, TRRUST, DoRothEA confidence A; PMID 9774437]
5. Transcription factors without a cited paper, each regulates transcription of TCN2: MYB [JASPAR, RegNetwork, TRED, DoRothEA confidence C]
6. Binding partners, no direction known: CD320 [HINT, IntAct, KEGG; PMID 27411955, 35218573]

Intercellular roles and location: extracellular, intracellular, secreted